Pathway figure: Effects of transactivation of GPCR and vascular endothelial growth factor receptor 2 (VEGFR2) on effector protein recruitment or endocytosis
Paper: Transactivation of G protein-coupled receptors (GPCRs) and receptor tyrosine kinases (RTKs): Recent insights using luminescence and fluorescence technologies. Laura E. Kilpatrick, et al. Curr Opin Endocr Metab Res. 2021 Feb;16:102-112. PMC7960640, F3

Caption: Potential effects of transactivation of GPCR and vascular endothelial growth factor receptor 2 (VEGFR2) on effector protein recruitment or endocytosis. Schematics (a) and (b) are based on findings detailed in Ref. [] using BRET to measure β-arrestin2 recruitment to β2-adrenoceptor when co-expressed with the vascular endothelial growth factor receptor 2 (VEGFR2). β2-Adrenoceptors were stimulated with the agonist isoprenaline, resulting in GRK phosphorylation of the β2-adrenoceptor C terminus and subsequent rapid recruitment of β-arrestin2, which then subsided within minutes (a). However co-stimulated with isoprenaline and the VEGFR2 prototypical agonist VEGF165a altered the profile of β-arrestin2 recruitment (b). Although peak responses were truncated and then partially dropped, BRET signals did not return to baseline. This suggested that the presence of ligand-activated VEGFR2 lead to sustained β-arrestin2 coupling to β2-adrenoceptor. These data also reconciled with observations also seen in Ref. [] that β2-adrenoceptors and VEGFR2 co-internalise into the same Rab5+ endosomal compartments following stimulation with either receptor agonist. This has the potential for modulation of signalling, in respect to pathway activation, kinetics of signalling or intracellular fate of receptors (recycling or degradation) when compared to endocytosis of either receptor alone. GPCRs have also been shown to indirectly modulate cell surface expression and endocytosis of RTKs resulting in altered signalling outcomes. The example depicted here is derived from data in Ref. [] (c). Ligand-induced activation of a GPCR leads to Gαi-mediated activation of intracellular protein kinases, which can then directly phosphorylate specific tyrosine residues on the C terminus of the RTK. The example depicted here is in respect to sphingosine 1 phosphate receptor (S1P1 R)-mediated regulation of VEGFR2 endocytosis and involves the intracellular protein kinase c-Abl, phosphorylating VEGFR2 at tyrosine residue 951 (as opposed to the prototypical activation residue of Tyr1175) ultimately inhibiting VEGFR2 endocytosis. This leads to sustained VEGFR2-mediated Rac signalling that drives endothelial cell proliferation and enhances tumour growth.
